ATP5B: innate immunity interactions
Curated in InnateDB. Organism: Homo sapiens.

ADRB2 physically associates with ATP5B (physical association). affinity chromatography technology, epithelial cell, embryonic kidney cell line, PMID 23798571
BMI1 physically associates with ATP5B (physical association). coimmunoprecipitation, epithelial cell, prostate gland, PMID 24457600
CDK2 physically associates with ATP5B (physical association). coimmunoprecipitation, embryonic stem cell line, PMID 21319273
RNF2 (RING1B) physically associates with ATP5B (physical association). anti bait coimmunoprecipitation, epithelial cell, prostate gland, PMID 24457600